GINsim logical model, repository ozlembahar/devo-logic: Oct_21_checked


Species
- Patched: symbol Ptc; levels 0-1. ﻿Hidalgo, A. and Ingham, P. (1990). Cell patterning in the Drosophila segment: spatial regulation of the segment polarity gene patched. Development 110, 291-301   In the embryo, the distribution of Hh is regulated by the receptor Patched (Ptc).  In the absence of Hh binding, Ptc suppresses the function of Smoothened (Smo) (Taipale et al., 2002).  ﻿Although Ptc represses gsb expression in row 4 cells, this regulatory interaction is absent in row 5 cells and both genes are expressed.  ﻿Although Ptc represses gsbexpression in row 4 cells, this regulatory interaction is absent in row 5 cells and b
- Smo: levels 0-1
- Pka: levels 0-1
- Ci: symbol Ci_act; levels 0-1. Cubitus interruptus (Ci) is the downstream transcription factor of Hh signalling (Hosono et al., 2003).  Ci exists in an activatory and an inhbitory forms.  Th node Ci here represents the activatory form. Hh signalling prmotes promotes the development of VM and FB via Ci (Azpiazu et al., 1996 ; Reichmann et al.,1998).
- Ci: symbol Ci_rep; levels 0-1. Cubitus interruptus (Ci) is the downstream transcription factor of Hh signalling (Hosono et al., 2003).  Ci exists in an activatory and an inhbitory forms.  Th node Ci here represents the activatory form. Hh signalling prmotes promotes the development of VM and FB via Ci (Azpiazu et al., 1996 ; Reichmann et al.,1998).
- Fz: levels 0-1
- Arm: levels 0-1
- Pan: levels 0-1
- Rolled or MAPK, dpERK: symbol Rl; levels 0-1. Rolled (RL) is essential to the proper functioning of the RAS signalling pathway. After phosphorylation by  DSOR1 and translocation in the nucleus, RL phosphorylates PNT, enabling it to activate pathway target genes.   Cells with a loss of function in rolled, as expected, produce the same cell-death phenotype as seen in an EGF loss of function [43]
- Pointed: symbol Pnt; levels 0-1
- pGro: levels 0-1
- Gro: levels 0-1
- Hh: levels 0-1; fixed
- wg: levels 0-1. ﻿Li, X,, and Nol], M. (2993). Role of the goosebezry gene in Drosw~hila ernbryos: Maintenance of wiug/es's expression by a wingles.~-gooseb¢r±y autoregulatory loop. EMBO [ 12, 4499-- 4509.
- Wg: levels 0-1; fixed
- en: levels 0-1
- hh: levels 0-1. Hh plays role in delimination of row 6 NBs.()
- gsb: levels 0-1. ﻿Although Ptc represses gsbexpression in row 4 cells, this regulatory interaction is absent in row 5 cells and both genes are expressed (Bhat,1999)  ﻿hat NB 7-3 formation, as opposed to formation of NB 6-4, requires the absence of Gsb, which is inhibited by Nkd function.  ﻿Embryos lacking gooseberry func- tion have a transformation of row 5 into row 3 neuroec- toderm and neuroblast identity, whereas misexpression of gooseberry results in the converse row 3 to row 5 transformation (Zhang et al. 1994; Skeath et al. 1995).  ﻿wg is known to depend on prd in the odd-numhered stripes, whereas it dep
- Epidermal growth factor receptor: symbol Egfr; levels 0-1; fixed. DER (Drosophila Epidermal growth factor Receptor homolog), has been shown to fulfill multiple roles during  development. In the embryo, it plays a role in the establishment of ventral ectodermal fates and differentiation of the midline glial cells (Raz and Shilo, 1991, 1992), Malpighian tubule development (Baumann and Skaer, 1993), germ-band retraction, and head development (Schejter and Shilo, 1989; Clifford and Schiipbach 1990).  During imaginal disc development, DER was shown to be essential for the proliferation of disc cells (Clifford and  Schfpbach, 1990), vein and bristle formation in t
- vnd: levels 0-1. ﻿﻿vnd begins to exert its influence on Nb specification as early as the proneural cluster ﻿stage as, in addition to activation of AS-C (Skeath et al. 1994), it also controls activation of two other genes, hkb and svp, in the proneural clusters.   We find that in vnd embryos, intermediate column markers are ectopically expressed in the ventral column. Ind is detected in both ventral and intermediate column neuroectoderm (Fig. 3B; Table 1) and neuroblasts (Fig. 3E; Table 1), although because some ventral neuroblasts do not form in vnd embryos, the intermediate column neu- roblasts often shift to
- ind: levels 0-1
- Dr: levels 0-1. ﻿where the msh domain is patterned due to repression of dpp  Transient: The initial msh expression in the dorsal neuroectoderm was transient and largely disappeared by late stage 9  ﻿Strong repression of ind in dorsal neuro- ectodermal cells near the epidermal source of Dpp relieves Ind-dependent repression ofmsh in adorsal-most stripe ofneuroectodermal cells. Con- sistent with these genetic findings, biochemical studies have identified SEs mediating BMP re- pression in cis-regulatory modules (CRMs) of the msh versus ind genes. Mad/Med/Shn complexes bind with higher affinity to an SE site in t
- svp: levels 0-1. ﻿vnd controls activation of two other genes, hkb and svp, in the proneural clusters doi:10.1101/gad.12.22.3613Genes & Dev. 1998. 12: 3613-3624Cold Spring Harbor Laboratory Press ﻿normal svp expression is lack- ing in the mutant in the ventral proneural cluster c5-2 (A,B), also lacking is a svp- expressing Nb 5-2 (C,D); at stage 10, all the svp-expressing ventral Nbs 4-1, 5-2, and 7-1 are missing (E,F).  ﻿Gsb: the row 5 neuroblast 5-2 (arrowhead) expresses svp-lacZ (c) and divides asymmetrically (inset, c) multiple times. In gsb- embryos, both row 3 (arrow) and row 5 (arrowhead) medial neurobla
- ac: levels 0-1. ﻿﻿﻿﻿Arm and dTcf regulate the transcriptional activation of numerous target genes [3,8,9] (https://doi.org/10.1371/journal.pone.0003893)  Achaete (Ac) is repressed in the neurecto- derm and neuroblasts by Ind. We find that the ac protein is first expressed in a segmentally repeating pattern of clusters of 5-7 ectodermal cells arranged in columns along the ventral neuroectoderm. Even though 5-7 cells initially express ac protein only one, the NB, retains ac protein expression, while the other cells rapidly lose ac protein expression.    Genetic interaction and molecular experiments indicate tha
- hkb: levels 0-1. vnd controls activation of two other genes, hkb and svp, in the proneural clusters  ﻿Hh | Wg : Row 5 expression of hkb (just anterior to the Hh domain) is virtually unaffected by loss of hh.  This domain of expression is also normal in wg embryos, despite high levels of Wg in row 5.  hkb expression in row 5 is missing in embryos doubly mutant for wg and hh.  Wg and Hh are both able to activate hkb in this region, most likely via different pathways    The hkb gene is expressed in eight NBs from rows 1, 2, 4, 5, and 7, and earlier in the corresponding neuroectodermal cells (McDonald and Doe 1997
- NB7_1: levels 0-1. ﻿Targeted ectopic expression of Vnd promotes ventral-like fates in intermediate and dorsal Nbs and in their progeny
- NB7_4: levels 0-1. Beginning at stage 10, msh expression was re-initiated in many dorsal S3-S5 NBs and their putative neuroectodermal proneural clusters
- NB5_6: levels 0-1
- NB5_3: levels 0-1. ﻿Loss of ind function results in loss of intermediate-column neuroblasts and intermediate-column-derived neurons
- NB5_2: levels 0-1

Logical rules
- Patched: level 1 if not Hh; otherwise 0
   inputs: Hh (inhibits)
   PMID 12192414
- Smo: level 1 if not Ptc; otherwise 0
   inputs: Patched (inhibits)
- Pka: level 1 if not Smo; otherwise 0
   inputs: Smo (inhibits)
- Ci (Ci_act): level 1 if Smo and not en; otherwise 0
   inputs: Smo (activates), en (inhibits)
   PMID 8985186, PMID 9435291
- Ci (Ci_rep): level 1 if Pka and not en; otherwise 0
   inputs: Pka (activates), en (inhibits)
   PMID 8985186, PMID 9435291
- Fz: level 1 if Wg; otherwise 0
   inputs: Wg (activates)
- Arm: level 1 if Fz; otherwise 0
   inputs: Fz (activates)
- Pan: level 1 if Arm; otherwise 0
   inputs: Arm (activates)
- Rolled or MAPK, dpERK: level 1 if Egfr; otherwise 0
   inputs: Epidermal growth factor receptor (activates)
   PMID 16600911
- Pointed: level 1 if Rl; otherwise 0
   inputs: Rolled or MAPK, dpERK (activates)
- pGro: level 1 if Rl or pGro; otherwise 0
   inputs: Rolled or MAPK, dpERK (activates), pGro (activates)
- Gro: level 1 if not pGro; otherwise 0
   inputs: pGro (inhibits)
- wg: level 1 if (Ci_act or gsb) and not Ci_rep; otherwise 0
   inputs: Ci (Ci_rep) (inhibits), gsb (activates), Ci (Ci_act) (activates)
- en: level 1 if Pan; otherwise 0
   inputs: Pan (activates)
- hh: level 1 if en and not Ci_rep; otherwise 0
   inputs: Ci (Ci_rep) (inhibits), en (activates)
- gsb: level 1 if wg and not Ptc; otherwise 0
   inputs: wg (activates), Patched (inhibits)
- vnd: level 1 if Pnt and not ind; otherwise 0
   inputs: Pointed (activates), ind (inhibits)
- ind: level 1 if not vnd and not Gro; otherwise 0
   inputs: Gro (inhibits), vnd (inhibits)
- Dr: level 1 if not vnd and not ind; otherwise 0
   inputs: ind (inhibits), vnd (inhibits)
- svp: level 1 if vnd or gsb; otherwise 0
   inputs: gsb (activates), vnd (activates)
- ac: level 1 if not ind and (vnd or Arm); otherwise 0
   inputs: Arm (activates), ind (inhibits), vnd (activates)
- hkb: level 1 if (wg or hh or vnd) and not en; otherwise 0
   inputs: hh (activates), en (inhibits), vnd (activates), wg (activates)
- NB7_1: level 1 if en and vnd and gsb and ac; otherwise 0
   inputs: gsb (activates), en (activates), ac (activates), vnd (activates)
- NB7_4: level 1 if en and ac; otherwise 0
   inputs: en (activates), ac (activates)
- NB5_6: level 1 if wg and gsb; otherwise 0
   inputs: gsb (activates), wg (activates)
- NB5_3: level 1 if wg and ind and gsb; otherwise 0
   inputs: gsb (activates), ind (activates), wg (activates)
- NB5_2: level 1 if wg and vnd and gsb and svp; otherwise 0
   inputs: gsb (activates), svp (activates), vnd (activates), wg (activates)